microRNA: hsa-miR-3065-5p
Species: Homo sapiens
Database: miRTarBase
Content: experimentally tested microRNA to target interactions; genes are those of the organism named

Weak evidence from CLASH, PMID 23622248 (1):
RPL7L1

Weak evidence from HITS-CLIP, PMID 19536157 (14):
- U2SURP (U2 snRNP associated SURP domain containing)
- TRIM17 (tripartite motif containing 17)
- KCNK5 (potassium two pore domain channel subfamily K member 5)
- GDE1 (glycerophosphodiester phosphodiesterase 1)
- SELE (selectin E)
- RHOH (ras homolog family member H)
- SOX1 (SRY-box transcription factor 1)
- FBXO31 (F-box protein 31)
- RPF2 (ribosome production factor 2 homolog)
- TGFBR2 (transforming growth factor beta receptor 2)
- MYEF2 (myelin expression factor 2)
- PDP2 (pyruvate dehydrogenase phosphatase catalytic subunit 2)
- DMRT2 (doublesex and mab-3 related transcription factor 2)
- SYDE2 (synapse defective Rho GTPase homolog 2)

Weak evidence from HITS-CLIP, PMID 23313552 (6):
- SEC31A (SEC31 homolog A, COPII component)
- TIMM29 (translocase of inner mitochondrial membrane 29)
- BAHD1 (bromo adjacent homology domain containing 1)
- SELENOI (selenoprotein I)
- IRGQ (immunity related GTPase Q)
- GNG12 (G protein subunit gamma 12)

Weak evidence from HITS-CLIP, PMID 23824327 (29):
ABCF3, ANTXR2, APLF, ATP7A, C1GALT1, CSE1L, CXCL5, FBXO2, FFAR4, GABRA4, HIPK1, IFT56, ITGA1, MCTS1, NUP42, PBX2P1, POLG, PTP4A2, SETBP1, SOX4, SPN, STEAP4, TET1, TNFRSF21, TP53,
TWIST1, ZMYM6, ZNF652, ZNF736

Weak evidence from HITS-CLIP, PMID 24906430 (1):
NMRK1

Weak evidence from HITS-CLIP, PMID 27418678 (9):
AAK1, PRRT2, LZTFL1, IDE, GNPTAB, ZNF607, MTMR9, TLCD5, ZNF678

Weak evidence from PAR-CLIP, PMID 20371350 (4):
EIF1AX MYBL1 SP1 TXNIP

Weak evidence from PAR-CLIP, PMID 21572407 (26):
GFPT1 PEX2 RAB1A NUFIP2 SUB1 TPRG1L USP46 RAB39B GJD3 HOXC8 WDR13 ING1 SLC35E1 FCF1 PCMTD1 RPL37 CXCL10 MYO10 ARHGAP12 ZC3HAV1 HOXB3 YTHDF1 CRKL AKR7A2 RPS15A
EIF3H

Weak evidence from PAR-CLIP, PMID 22012620 (10):
- IGF1 (insulin like growth factor 1)
- ITPKB (inositol-trisphosphate 3-kinase B)
- KIAA1210 (KIAA1210)
- NCAM2 (neural cell adhesion molecule 2)
- SIGLEC14 (sialic acid binding Ig like lectin 14)
- SYT4 (synaptotagmin 4)
- TRIM4 (tripartite motif containing 4)
- TUBGCP4 (tubulin gamma complex component 4)
- WASF3 (WASP family member 3)
- ZNF585B (zinc finger protein 585B)

Weak evidence from PAR-CLIP, PMID 22100165 (4):
CTNNA3, FZD5, PAPOLA, CASTOR2

Weak evidence from PAR-CLIP, PMID 23446348 (5):
C1orf21 C1orf35 MLH1 PNMA2 SPATA2

Weak evidence from PAR-CLIP, PMID 23592263 (7):
ARL5C, HDLBP, INHBA, MDM4, NCK2, SNRK, SPATA13

Weak evidence from PAR-CLIP, PMID 24398324 (5):
- THBS1 (thrombospondin 1)
- ZNG1E (Zn regulated GTPase metalloprotein activator 1E)
- CHD4 (chromodomain helicase DNA binding protein 4)
- SYPL1 (synaptophysin like 1)
- ZNG1A (Zn regulated GTPase metalloprotein activator 1A)

Weak evidence from PAR-CLIP, PMID 26701625 (4):
- BRD2 (bromodomain containing 2)
- ELL (elongation factor for RNA polymerase II)
- PANK3 (pantothenate kinase 3)
- U2AF2 (U2 small nuclear RNA auxiliary factor 2)

Weak evidence from PAR-CLIP, PMID 27292025 (3):
CRK, DSEL, TRMT112
